# Articaine hydrochloride and epinephrine
KEGG drug D11290
Also called: Orabloc (TN); Septocaine (TN); Ultacan (TN)

[Properties]
  Component: Articaine hydrochloride, (Epinephrine bitartrate | Epinephrine | Epinephrine hydrochloride)

[Efficacy]
  Anesthetic (local, topical, dental)

[Products]
  ARTICAINE (Benco Dental)

[Classification]
  Anatomical Therapeutic Chemical (ATC) classification > N NERVOUS SYSTEM > N01 ANESTHETICS > N01B ANESTHETICS, LOCAL > N01BB Amides > N01BB58 Articaine, combinations
  New drug approvals in the USA [br08319.html] > New molecular entities and new therapeutic biological products
  New drug approvals in the USA, Europe and Japan [br08328.html] > Approval dates by FDA, EMA and PMDA

[Comment]
  ATC code: N01BB58
  Product: D11290<US>

[Cross-references]
  PubChem: 384585268
